Nfkbiz mouse PMID:31853061
Organism: Mus musculus
Type: Gene Ontology causal activity model
Gene products: Nfkbiz

Activities:
1. activity of Nfkbiz [PMID 31853061]
   part of: chronic inflammatory response [PMID 31853061]

2. activity of Nfkbiz [PMID 31853061]
   part of: cellular response to interleukin-17 [PMID 31853061]